EC 1.2.1.92: 3,6-anhydro-alpha-L-galactose dehydrogenase

Class: Oxidoreductases (EC 1.-.-.-) > Acting on the aldehyde or oxo group of donors (EC 1.2.-.-) > With NAD(+) or NADP(+) as acceptor (EC 1.2.1.-)
Reaction catalysed:
- 3,6-anhydro-alpha-L-galactopyranose + NAD(+) + H2O = 3,6-anhydro-L-galactonate + NADH + 2 H(+)
- 3,6-anhydro-alpha-L-galactopyranose + NADP(+) + H2O = 3,6-anhydro-L-galactonate + NADPH + 2 H(+)
Rhea reactions: 3,6-anhydro-alpha-L-galactopyranose + NADP(+) + H2O = 3,6-anhydro-L-galactonate + NADPH + 2 H(+) (RHEA:40803); 3,6-anhydro-alpha-L-galactopyranose + NAD(+) + H2O = 3,6-anhydro-L-galactonate + NADH + 2 H(+) (RHEA:43568)
Comments:
- The enzyme, characterized from the marine bacterium Vibrio sp. EJY3, is involved in a degradation pathway for 3,6-anhydro-alpha-L-galactose, a major component of the polysaccharides produced by red macroalgae, such as agarose and porphyran.

Swiss-Prot proteins (2 in 2 organisms):
- Streptomyces coelicolor (strain ATCC BAA-471 / A3(2) / M145): SCO3486 (Q9RKF1)
- Vibrio sp. (strain EJY3): Vejahgd (H2IFE7)
